Reaction: H2O + dUDP <-> Phosphate + dUMP (SABIO-RK)

Leishmania major: dUTP diphosphatase (EC 3.6.1.23), O15826. Source: Kinetic properties and inhibition of the dimeric dUTPase-dUDPase from Leishmania major (PMID 11420444).
  dUDP + H2O => Phosphate + dUMP; rate law Michaelis-Menten; pH 8, 25 °C; Vmax 0.001656 ± 4.3e-05 katal g^-1, kcat/Km(dUDP) 1e+06 M^-1 s^-1, concentration(unknown compound) 2e-06 to 3.2e-05 M, Km(dUDP) 6.27e-05 M, Ki(dUMP) 0.0001308 g, concentration(dUDP) 5e-07 to 8e-06 M, kcat 65 s^-1